MNXR151536: (1S,2R)-1-C-(indol-3-yl)glycerol 3-phosphate D-glyceraldehyde-3-phosphate-lyase

Reaction: D-glyceraldehyde 3-phosphate + indole = (1S,2R)-1-C-(indol-3-yl)glycerol 3-phosphate
Mass and charge balanced.
Compounds:
- D-glyceraldehyde 3-phosphate (MNXM1372045; chebi:59776), C3H5O6P, charge -2, SMILES O=C[C@H](O)COP(=O)([O-])[O-]
- indole (MNXM735090; chebi:16881), C8H7N, charge 0, SMILES C1=CC2=C(C=C1)NC=C2
- (1S,2R)-1-C-(indol-3-yl)glycerol 3-phosphate (MNXM730763; chebi:58866), C11H12NO6P, charge -2, SMILES O=P([O-])([O-])OC[C@@H](O)[C@@H](O)C1=CNC2=C1C=CC=C2
EC numbers: 4.1.2.8 (indole-3-glycerol-phosphate lyase); 4.2.1.20 (tryptophan synthase)

The same reaction in each source database:
- KEGG R02340 ((1S,2R)-1-C-(indol-3-yl)glycerol 3-phosphate D-glyceraldehyde-3-phosphate-lyase): Indoleglycerol phosphate <=> Indole + D-Glyceraldehyde 3-phosphate
- MetaCyc RXN0-2381: (1S,2R)-1-C-(indol-3-yl)glycerol 3-phosphate <=> indole + D-glyceraldehyde 3-phosphate
- Rhea 14081: (1S,2R)-1-C-(indol-3-yl)glycerol 3-phosphate = indole + D-glyceraldehyde 3-phosphate
- SABIO-RK 9527: (3-Indolyl)-glycerol phosphate = D-Glyceraldehyde 3-phosphate + Indole
- ModelSEED rxn01682 ((1S,2R)-1-C-(indol-3-yl)glycerol 3-phosphate D-glyceraldehyde-3-phosphate-lyase; (1S,2R)-1-C-(indol-3-yl)glycerol 3-phosphate; (1S,2R)-1-C-(indol-3-yl)glycerol-3-phosphate D-glyceraldehyde-3-phosphate-lyase (indole-forming); BX1; D-glyceraldehyde-3-phosphate-lyase; IGL; R02340; TRPS3; TSA; indole glycerol phosphate hydrolase; indole synthase; indole-3-glycerol phosphate lyase; indole-3-glycerol-phosphate lyase; indole-3-glycerolphosphate D-glyceraldehyde-3-phosphate-lyase; indoleglycerolphosphate aldolase; tryptophan synthase alpha; tryptophansynthase-indoleglycerolphosphate): Indoleglycerol phosphate = Glyceraldehyde3-phosphate + indol
- ModelSEED rxn28615 (tryptophan synthase alpha; (1S,2R)-1-C-(indol-3-yl)glycerol 3-phosphate; (1S,2R)-1-C-(indol-3-yl)glycerol 3-phosphate D-glyceraldehyde-3-phosphate-lyase; (1S,2R)-1-C-(indol-3-yl)glycerol-3-phosphate D-glyceraldehyde-3-phosphate-lyase (indole-forming); BX1; D-glyceraldehyde-3-phosphate-lyase; IGL; RXN0-2381.d; TRPS3; TSA; indole glycerol phosphate hydrolase; indole synthase; indole-3-glycerol phosphate lyase; indole-3-glycerol-phosphate lyase; indole-3-glycerolphosphate D-glyceraldehyde-3-phosphate-lyase; indoleglycerolphosphate aldolase; tryptophansynthase-indoleglycerolphosphate): Indoleglycerol phosphate = Glyceraldehyde3-phosphate + indol
- ModelSEED rxn33281 ((1S,2R)-1-C-(indol-3-yl)glycerol 3-phosphate D-glyceraldehyde-3-phosphate-lyase; (1S,2R)-1-C-(indol-3-yl)glycerol 3-phosphate; (1S,2R)-1-C-(indol-3-yl)glycerol-3-phosphate D-glyceraldehyde-3-phosphate-lyase (indole-forming); BX1; D-glyceraldehyde-3-phosphate-lyase; IGL; TRPS3; TSA; indole glycerol phosphate hydrolase; indole synthase; indole-3-glycerol phosphate lyase; indole-3-glycerol-phosphate lyase; indole-3-glycerolphosphate D-glyceraldehyde-3-phosphate-lyase; indoleglycerolphosphate aldolase; rxn1418_v; tryptophan synthase alpha; tryptophansynthase-indoleglycerolphosphate): Indoleglycerol phosphate = Glyceraldehyde3-phosphate + indol
- VMH TRPS3: C-(3-Indolyl)-glycerol 3-phosphate => Glyceraldehyde 3-phosphate + Indole
- VMH TRPS3r: C-(3-Indolyl)-glycerol 3-phosphate => Glyceraldehyde 3-phosphate + Indole
